NKX2-1 (NK2 homeobox 1)
Homo sapiens, OmniPath curated transcription factor targets

Targets, with the resources that list them (8):
- SP1 (Sp1 transcription factor): CollecTRI, DoRothEA, TRRUST; PMID 23995788
- SFTPB (surfactant protein B): ARACNe-GTEx, CollecTRI, DoRothEA, DoRothEA-A, ExTRI, GEREDB, GOA, HOCOMOCO, HTRI, HTRIdb, NTNU.Curated, Pavlidis2021, SIGNOR, TRRUST; PMID 10710519, 11152647, 11274148, 12161428, 16183668, 16500948, 16507635, 16960125 and 8 more
- LMO3 (LIM domain only 3): CollecTRI, DoRothEA, ExTRI, TRRUST; PMID 23322301
- AFP (alpha fetoprotein): DoRothEA, PAZAR; PMID 11549270, 1689301
- SFTPA1 (surfactant protein A1): ARACNe-GTEx, CollecTRI, DoRothEA, DoRothEA-A, HTRI, HTRIdb, TRRUST; PMID 12040027
- STK11 (serine/threonine kinase 11): CollecTRI, DoRothEA, ExTRI, TRRUST; PMID 23995788
- TPO (thyroid peroxidase): CollecTRI, ExTRI, Pavlidis2021, SIGNOR; PMID 15356023, 16507635, 21637535, 24380675, 27347897
- RET (ret proto-oncogene): CollecTRI, DoRothEA, ExTRI, GEREDB, TRRUST; PMID 15548547, 17640327, 18081917, 19853745, 21677782
